Organism: Homo sapiens

Regulation collected from pathway and interaction resources:
- FOXP3 (Forkhead box protein P3) regulates transcription of [this gene product] [HTRIdb; PMID 20554955]
- Small molecules without a cited paper, each acts on [this gene product]: 5978 [CancerDrugsDB]

Intercellular roles and location: intracellular

Target: MRPL47
Identifier: Q9HD33
Protein name: Large ribosomal subunit protein uL29m